MNXR195576: TR_met1125_c_r

Reaction: sphing-4-enine [side 1] = sphing-4-enine [side 2]
Mass and charge balanced. Transport between compartments.
Compounds:
- sphing-4-enine (MNXM1364421; chebi:57756), C18H38NO2, charge 1, SMILES CCCCCCCCCCCCC/C=C/[C@@H](O)[C@@H]([NH3+])CO

The same reaction in each source database:
- ModelSEED rxn32034 (TR_met1125_c_r): Sphingoid [inside] = Sphingoid [outside]
- VMH SPHGNSte: sphingosine(1+) [cytosol] => sphingosine(1+) [extracellular]
- VMH SPHINGStg: sphingosine(1+) [cytosol] => sphingosine(1+) [Golgi]
- VMH SPHINGStl: sphingosine(1+) [cytosol] => sphingosine(1+) [lysosome]
- VMH SPHINGStn: sphingosine(1+) [cytosol] => sphingosine(1+) [nucleus]
- VMH SPHINGStr: sphingosine(1+) [cytosol] => sphingosine(1+) [endoplasmic reticulum]
